Pathway figure: Map of dimorphic switching-related signaling pathways in Sporothrix schenckii based on its transcriptome
Paper: Map of dimorphic switching-related signaling pathways in Sporothrix schenckii based on its transcriptome. Fangliang Zheng, et al. Mol Med Rep. 2021 Sep;24(3):646. PMC8299191, F6
Possible Homo sapiens genes, matched automatically to the figure's text: HPT, GPD1, CIB2, CIB1, CDC42, RALBP1

Caption: Derived model of the two-component and Ras-Hog1 signaling pathways involved in the initial phase of dimorphic switch of Sporothrix schenckii based on the results of transcriptomic profiling of differentially expressed genes in the 48-h induced yeast phase and the Kyoto Encyclopedia of Genes and Genomes pathway database.
